Possible Homo sapiens genes, matched automatically to the figure's text: CBL, PDK1, GIP

Caption: Schematic illustration of insulin signaling pathways. Insulin binding activates the insulin receptor (INSR), which enables the recruitment of insulin receptor substrate isoforms and subsequent activation of the phosphatidylinositol 3-kinase (PI3K). The downstream event of PI3K enhances glucose uptake by translocation of glucose transporter proteins over cell membrane, enhances glycogen, lipid and protein synthesis and regulates lipolysis and gluconeogenesis. Alternative pathway for glucose transporter type 4 (GLUT-4) translocation by insulin stimulation. Insulin binding activates the INSR, which enables F binding to Cbl associated protein phosphorylates Cbl and recruit CrkII/C3G complex. This complex converts guanosine diphosphate into guanosine triphosphate (GTP) on TC10. The stimulated GTP containing TC10 involved in GLUT-4 translocation by actin remodeling on GLUT-4. INSR: Insulin receptor; IRS: Insulin receptor substrate; PI3K: Phosphatidylinositol 3-kinase; PIP2: Phosphatidylinositol 4,5 bisphosphate; PIP3: Phosphatidylinositol 3,4,5 trisphosphate; PDK1: Phosphatidylinositide dependent protein kinase 1; aPKC: Atypical protein kinase C; GSK3: Glycogen synthase kinase 3; FoxO: Forkhead box O; mTORC: mTOR complex; AS160: Akt substrate 160kDa; F: Flotillin; CAP: Cbl associated protein; C3G: Guanine nucleotide exchange factor; GTP: Guanosine triphosphate; GDP: Guanosine diphosphate; GLUT-4: Glucose transporter type 4.
Paper: Insulin resistance in diabetes: The promise of using induced pluripotent stem cell technology. Ahmed K Elsayed, et al. World J Stem Cells. 2021 Mar 26;13(3):221-235. PMC8006014, F1
Pathway figure: Insulin signaling pathways
